Curated chemical-gene interactions, Comparative Toxicogenomics Database
Organism: Drosophila melanogaster

The compound affects the activity of protein:
- Ork1 (PMID 11159398)

The compound binds to protein:
- Sh (PMID 12665608)

Interactions in context:
- Barium inhibits the reaction [the compound affects the activity of ORK1 protein] (PMID 11159398)
- SHAB protein results in increased transport of the compound (PMID 10992164)
- [1-Butanol binds to SHAW protein] inhibits the reaction [SHAW protein results in increased transport of the compound] (PMID 14503874)
- 1-Butanol inhibits the reaction [SHAW protein results in increased transport of the compound] (PMID 10671530, 12958027)
- 1-Butanol promotes the reaction [SHAW protein mutant form results in increased transport of the compound] (PMID 12958027)
- [1-hexanol binds to SHAW protein] inhibits the reaction [SHAW protein results in increased transport of the compound] (PMID 14503874)
- [Ethanol binds to SHAW protein] inhibits the reaction [SHAW protein results in increased transport of the compound] (PMID 14503874)
- SHAW protein results in increased transport of the compound (PMID 10671530, 12958027, 14503874)

Compound: Potassium (MeSH D011188)
